iECUMN_1333: Folate Metabolism
Organism: Escherichia coli UMN026
9 reactions and 10 genes.

1. Glycolaldehyde dehydrogenase (GCALDD), EC 1.2.1.21
   Glycolaldehyde + H2O + Nicotinamide adenine dinucleotide → Glycolate + 2 H+ + Nicotinamide adenine dinucleotide - reduced  (cytosol)
   Genes: aldA [ECUMN_1663]

2. Formyltetrahydrofolate deformylase (FTHFD), EC 3.5.1.10
   10-Formyltetrahydrofolate + H2O → Formate + H+ + 5,6,7,8-Tetrahydrofolate  (cytosol)
   Genes: purU [ECUMN_1529]

3. Formate-tetrahydrofolate ligase (FTHFLi), EC 6.3.4.3
   ATP + Formate + 5,6,7,8-Tetrahydrofolate → 10-Formyltetrahydrofolate + ADP + Phosphate  (cytosol)

4. Methenyltetrahydrofolate cyclohydrolase (MTHFC), EC 3.5.4.9, 1.5.1.15
   H2O + 5,10-Methenyltetrahydrofolate ⇌ 10-Formyltetrahydrofolate + H+  (cytosol)
   Genes: folD [ECUMN_0569]

5. Glycine Cleavage System (GLYCL), EC 1.4.4.2, 1.8.1.4, 2.1.2.10
   Glycine + Nicotinamide adenine dinucleotide + 5,6,7,8-Tetrahydrofolate → CO2 + 5,10-Methylenetetrahydrofolate + Nicotinamide adenine dinucleotide - reduced + Ammonium  (cytosol)
   Genes: gcvH [ECUMN_3245] and gcvP [ECUMN_3244] and gcvT [ECUMN_3246] and lpd [ECUMN_0113]

6. Methylenetetrahydrofolate dehydrogenase (NADP) (MTHFD), EC 1.5.1.5
   5,10-Methylenetetrahydrofolate + Nicotinamide adenine dinucleotide phosphate ⇌ 5,10-Methenyltetrahydrofolate + Nicotinamide adenine dinucleotide phosphate - reduced  (cytosol)
   Genes: folD [ECUMN_0569]

7. Tetrahydrofolate aminomethyltransferase (THFAT), EC 2.1.2.10
   H2O + 5,10-Methenyltetrahydrofolate → 5-Formyltetrahydrofolate + H+  (cytosol)
   Genes: glyA [ECUMN_2871]

8. Aminomethyltransferase (FOMETRi), EC 2.1.2.10
   5-Formyltetrahydrofolate + H+ → H2O + 5,10-Methenyltetrahydrofolate  (cytosol)
   Genes: ygfA [ECUMN_3253]

9. 5,10-methylenetetrahydrofolate reductase (NADH) (MTHFR2), EC 1.5.1.20
   2 H+ + 5,10-Methylenetetrahydrofolate + Nicotinamide adenine dinucleotide - reduced → 5-Methyltetrahydrofolate + Nicotinamide adenine dinucleotide  (cytosol)
   Genes: metF [ECUMN_4473]